iECDH10B_1368: Transport, Outer Membrane
Organism: Escherichia coli str. K-12 substr. DH10B
47 reactions and 25 genes.

1. 1,4-alpha-D-glucan transport via diffusion (extracellular to periplasm) irreversible (14GLUCANtexi), EC 2.4.1.161
   1,4-alpha-D-glucan [extracellular space] => 1,4-alpha-D-glucan [periplasm]
   Genes: lamB

2. Adenosine transport via diffusion (extracellular to periplasm) (ADNtex)
   Adenosine [extracellular space] <=> Adenosine [periplasm]
   Genes: tsx

3. N-acetylneuraminate transport via diffusion (extracellular to periplasm) (ACNAMtex)
   N-Acetylneuraminate [extracellular space] <=> N-Acetylneuraminate [periplasm]
   Genes: yjhA or ompF or ompC

4. Adenosylcobalimin transport via ton system (extermal) (ADOCBLtonex)
   Adenosylcobalamin [extracellular space] + H+ [periplasm] => Adenosylcobalamin [periplasm] + H+ [cytosol]
   Genes: btuB and (tonB and exbD and exbB)

5. Aerobactin secretion (to extracellular) (ARBTNtex)
   Aerobactin minus Fe3 [periplasm] + H+ [periplasm] => Aerobactin minus Fe3 [extracellular space] + H+ [cytosol]

6. Aerobactin transport via ton system (extracellular) (ARBTNtonex)
   Aerobactin [extracellular space] + H+ [periplasm] => Aerobactin [periplasm] + H+ [cytosol]

7. Cobinamide transport via ton system (extermal) (CBItonex)
   Cobinamide [extracellular space] + H+ [periplasm] => Cobinamide [periplasm] + H+ [cytosol]
   Genes: btuB and (tonB and exbD and exbB)

8. Cob(1)alamin transport via ton system (extermal) (CBL1tonex)
   Cob(I)alamin [extracellular space] + H+ [periplasm] => Cob(I)alamin [periplasm] + H+ [cytosol]
   Genes: btuB and (tonB and exbD and exbB)

9. Chloramphenicol transport via TolC system (CMtpp)
   Chloramphenicol [periplasm] + H+ [periplasm] => Chloramphenicol [extracellular space] + H+ [cytosol]
   Genes: acrA and acrD and tolC

10. Coprogen transport via ton system (extracellular) (CPGNtonex)
   Coprogen [extracellular space] + H+ [periplasm] => Coprogen [periplasm] + H+ [cytosol]
   Genes: fhuE and (tonB and exbD and exbB)

11. Deoxyadenosine transport via diffusion (extracellular to periplasm) (DADNtex)
   Deoxyadenosine [extracellular space] <=> Deoxyadenosine [periplasm]
   Genes: tsx

12. Copper transport out via proton antiport (CUt3)
   Cu+ [cytosol] + H+ [extracellular space] => Cu+ [extracellular space] + H+ [cytosol]
   Genes: cusC and cusF and cusB and cusA

13. Deoxycytidine transport via diffusion (extracellular to periplasm) (DCYTtex)
   Deoxycytidine [extracellular space] <=> Deoxycytidine [periplasm]
   Genes: tsx

14. Fatty acid (dodecanoate) transport via facilitated irreversible diffusion (extracellular to periplasm) (DDCAtexi)
   Dodecanoate (n-C12:0) [extracellular space] => Dodecanoate (n-C12:0) [periplasm]
   Genes: fadL

15. Doxorubicin transport via TolC system (DOXRBCNtpp)
   Doxorubicin [periplasm] + H+ [periplasm] => Doxorubicin [extracellular space] + H+ [cytosol]
   Genes: acrA and acrD and tolC

16. Deoxyuridine transport via diffusion (extracellular to periplasm) (DURItex)
   Deoxyuridine [extracellular space] <=> Deoxyuridine [periplasm]
   Genes: tsx

17. Ferric-dicitrate transport via ton system (extracellular) (FE3DCITtonex)
   Fe(III)dicitrate [extracellular space] + H+ [periplasm] => Fe(III)dicitrate [periplasm] + H+ [cytosol]
   Genes: fecA and (tonB and exbD and exbB)

18. Fe(III)hydroxamine transport via ton system (extracellular) (FE3HOXtonex)
   Fe(III)hydroxamate [extracellular space] + H+ [periplasm] => Fe(III)hydroxamate [periplasm] + H+ [cytosol]
   Genes: fhuA and (tonB and exbD and exbB)

19. Ferric 2,3-dihydroxybenzoylserine transport via ton system (extracellular) (FE3DHBZStonex)
   Ferric 2,3-dihydroxybenzoylserine [extracellular space] + H+ [periplasm] => Ferric 2,3-dihydroxybenzoylserine [periplasm] + H+ [cytosol]
   Genes: (fiu and (tonB and exbD and exbB)) or (cirA and (tonB and exbD and exbB))

20. Fusidic acid transport via TolC system (FUSAtpp)
   Fusidic acid [periplasm] + H+ [periplasm] => Fusidic acid [extracellular space] + H+ [cytosol]
   Genes: acrA and acrD and tolC

21. Ferrichrome transport via ton system (extracellular) (FECRMtonex)
   Ferrichrome [extracellular space] + H+ [periplasm] => Ferrichrome [periplasm] + H+ [cytosol]
   Genes: fhuA and (tonB and exbD and exbB)

22. Glucose transport via diffusion (extracellular to periplasm) (GLCtex_copy2)
   D-Glucose [extracellular space] => D-Glucose [periplasm]
   Genes: lamB

23. Fe-enterobactin transport via ton system (extracellular) (FEENTERtonex)
   Fe-enterobactin [extracellular space] + H+ [periplasm] => Fe-enterobactin [periplasm] + H+ [cytosol]
   Genes: fepA and (tonB and exbD and exbB)

24. Ferroxamine transport via ton system (extracellular) (FEOXAMtonex)
   Generic ferrioxamine-Fe-III [extracellular space] + H+ [periplasm] => Generic ferrioxamine-Fe-III [periplasm] + H+ [cytosol]
   Genes: fhuA and (tonB and exbD and exbB)

25. Hexadecanoate transport via facilitated irreversible diffusion (extracellular to periplasm) (HDCAtexi)
   Hexadecanoate (n-C16:0) [extracellular space] => Hexadecanoate (n-C16:0) [periplasm]
   Genes: fadL

26. Hexadecenoate transport via facilitated irreversible diffusion (extracellular to periplasm) (HDCEAtexi)
   Hexadecenoate (n-C16:1) [extracellular space] => Hexadecenoate (n-C16:1) [periplasm]
   Genes: fadL

27. Guanine transport via diffusion (extracellular to periplasm) (GUAtex)
   Guanine [extracellular space] <=> Guanine [periplasm]
   Genes: tsx

28. Inosine transport via diffusion (extracellular to periplasm) (INStex)
   Inosine [extracellular space] <=> Inosine [periplasm]
   Genes: tsx

29. Maltohexaose transport via diffusion (extracellular to periplasm) irreversible (MALTHXtexi)
   Maltohexaose [extracellular space] => Maltohexaose [periplasm]
   Genes: lamB

30. MaltopentaoseMaltotriose transport via diffusion (extracellular to periplasm) irreversible (MALTPTtexi)
   Maltopentaose [extracellular space] => Maltopentaose [periplasm]
   Genes: lamB

31. Maltotriose transport via diffusion (extracellular to periplasm) irreversible (MALTTRtexi)
   Maltotriose [extracellular space] => Maltotriose [periplasm]
   Genes: lamB

32. MaltotetraoseMaltotriose transport via diffusion (extracellular to periplasm) irreversible (MALTTTRtexi)
   Maltotetraose [extracellular space] => Maltotetraose [periplasm]
   Genes: lamB

33. MaltoseMaltotriose transport via diffusion (extracellular to periplasm) irreversible (MALTtexi)
   Maltose [extracellular space] => Maltose [periplasm]
   Genes: lamB

34. Octadecanoate transport via facilitated irreversible diffusion (extracellular to periplasm) (OCDCAtexi)
   Octadecanoate (n-C18:0) [extracellular space] => Octadecanoate (n-C18:0) [periplasm]
   Genes: fadL

35. Octadecenoate (n-C18:1) transport via facilitated irreversible diffusion (extracellular to periplasm) (OCDCEAtexi)
   Octadecenoate (n-C18:1) [extracellular space] => Octadecenoate (n-C18:1) [periplasm]
   Genes: fadL

36. Protoheme transport irreversible out via diffusion (periplasm to extracellular) (PHEMEtiex)
   Protoheme [periplasm] => Protoheme [extracellular space]

37. Minocycline transport via TolC system (MINCYCtpp)
   H+ [periplasm] + Minocycline [periplasm] => H+ [cytosol] + Minocycline [extracellular space]
   Genes: acrA and acrD and tolC

38. Myo-inositol phosphate transport via diffusion (extracellular to periplasm) (MINOHPtexi)
   Myo-Inositol hexakisphosphate [extracellular space] => Myo-Inositol hexakisphosphate [periplasm]

39. Uridine transport via diffusion (extracellular to periplasm) (URItex)
   Uridine [extracellular space] <=> Uridine [periplasm]
   Genes: tsx

40. Tetradecanoate transport via facilitated irreversible diffusion (extracellular to periplasm) (TTDCAtexi)
   Tetradecanoate (n-C14:0) [extracellular space] => Tetradecanoate (n-C14:0) [periplasm]
   Genes: fadL

41. Tetradecenoate transport via facilitated irreversible diffusion (extracellular to periplasm) (TTDCEAtexi)
   Tetradecenoate (n-C14:1) [extracellular space] => Tetradecenoate (n-C14:1) [periplasm]
   Genes: fadL

42. Tetracycline transport via TolC system (TTRCYCtpp)
   H+ [periplasm] + Tetracycline [periplasm] => H+ [cytosol] + Tetracycline [extracellular space]
   Genes: acrA and acrD and tolC

43. 4-hydroxyphenylacetate transport via diffusion (extracellular to periplasm) (HPAtex)
   4-Hydroxyphenylacetate [extracellular space] <=> 4-Hydroxyphenylacetate [periplasm]
   Genes: phoE or ompF or ompN or ompC

44. Novobiocin transport via diffusion (extracellular to periplasm) (NOVBCNtex)
   Novobiocin [extracellular space] <=> Novobiocin [periplasm]
   Genes: none (spontaneous)

45. Novobiocin transport via TolC system (NOVBCNtpp)
   H+ [periplasm] + Novobiocin [periplasm] => H+ [cytosol] + Novobiocin [extracellular space]
   Genes: acrA and acrD and tolC

46. Rifampin transport via diffusion (extracellular to periplasm) (RFAMPtex)
   Rifampin [extracellular space] <=> Rifampin [periplasm]
   Genes: none (spontaneous)

47. Rifampin transport via TolC system (RFAMPtpp)
   H+ [periplasm] + Rifampin [periplasm] => H+ [cytosol] + Rifampin [extracellular space]
   Genes: acrA and acrD and tolC